# Pmvk
Organism: Mus musculus
Protein name: Phosphomevalonate kinase

Ligands in cell-cell communication lists:
(R)-5-Diphosphomevalonic acid: listed by MEBOCOST; metabolite enzyme